# pheLA

Organism: Escherichia coli K-12 MG1655
Source: RegulonDB 14.5
Location: 2737599-2738905, forward strand
Promoter sequences: the transcription start is the capital letter

Genes in order:
1. pheL (b2598): phe operon leader peptide
2. pheA (b2599): fused chorismate mutase/prephenate dehydratase

Transcription units:
- pheL, pheA, from promoter pheLp (sigma70), start -20 from pheL, sequence aacgcgccttcgggcgcgttttttgttgacagcgtgaaaacagtacgggtactgtactaaAgtcacttaaggaaacaaaca; ends at a mapped terminator. Strong evidence, PMID 6396419, 30810277.
